Caption: β-Arrestin-dependent endocytosis and signalling of GPCRs. Agonist activation promotes the GRK2-mediated phosphorylation that promotes the translocation and binding of β-arrestins, which serves to uncouple receptors from heterotrimeric G-proteins. β-Arrestins function as adaptor proteins that interact with both clathrin and β2-adaptin promoting the clathrin coated vesicle-mediated endocytosis of many GPCRs. c-Src is recruited to GPCRs as a consequence of its interaction with β-arrestin and couples the receptor to the MAPK pathway. β-Arrestin interactions with a variety of proteins allows for the coupling of GPCRs to a variety of different signal transduction pathways whose activation may be independent of heterotrimeric G-proteins. β-Arr, β-arrestin; P, phosphate.
Paper: Regulation of GPCR activity, trafficking and localization by GPCR-interacting proteins. Ana C Magalhaes, et al. Br J Pharmacol. 2012 Mar;165(6):1717-1736. PMC3372825, Figure 1
Pathway figure: Beta-Arrestin-dependent endocytosis and signalling of GPCRs
